zilurgisertib
Type: synthetic organic, approved drug

Targets:
- activin A receptor type 1 [ACVR1] (inhibitor, inhibition, selective; pIC50 7.6; human)
- activin A receptor type IL [ACVRL1] (inhibitor, inhibition; pIC50 6.5; human)
- bone morphogenetic protein receptor type IA [BMPR1A] (inhibitor, inhibition; pIC50 6.0; human)
- bone morphogenetic protein receptor type IB [BMPR1B] (inhibitor, inhibition; pIC50 5.5; human)
- transforming growth factor beta receptor 1 [TGFBR1] (inhibitor, inhibition; pIC50 5.2; human)